Metabolic pathways for the synthesis of phospholipids and neutral lipid  classes in S
A Block in Endoplasmic Reticulum-to-Golgi Trafficking Inhibits  Phospholipid Synthesis and Induces Neutral Lipid  Accumulation. Maria L. Gaspar, et al. J Biol Chem. 2008 Sep 12;283(37):25735-25751. PMC2533092, FIGURE 1

Metabolic pathways for the synthesis of phospholipids and neutral lipid classes in S. cerevisiae. PA serves as a precursor to CDP-DAG, precursor to PI and PS, which serves as precursor to PE. PC is synthesized either via methylation of PE or from CDP-choline and DAG via the Kennedy pathway. DAG, produced by dephosphorylation of PA, serves as a precursor to TAG, as well as PC via the Kennedy pathway. When PC is synthesized via the Kennedy pathway, the 32P label enters via phosphorylation of choline. In contrast, when PC is synthesized via methylation of PE, 32P is derived from PA. Metabolites in boxes denote key intermediaries and/or end products that are relevant in the discussion of this study. Metabolites in ovals are derived from PA. The bold arrows indicate the multiple steps of fatty acid synthesis, and the block arrows indicate the mevalonate pathway for the synthesis of ergosterol. The asterisks indicate the two places where 32P label enters into the pathways for the synthesis of the major phospholipids shown here.

Possible Homo sapiens genes, matched automatically to the figure's text: GPT2, CDS1, PC
